Roles of Host Noncoding RNAs in Mycobacterium tuberculosis Infection
The Roles of Host Noncoding RNAs in Mycobacterium tuberculosis Infection. Li Wei, et al. Front Immunol. 2021;12:664787. PMC8170620, F1

A brief summary of miRNA regulation of signaling pathways during M. tuberculosis infection. A schematic diagram represents different miRNAs and their target genes. MiR-708-5p and miR-1178 negatively regulates the level of TLR4 in macrophages. MiR-27b are induced by TLR2/MyD88/NF-κB pathway. MiR-125a and miR146a negatively regulate the NF-κB pathway by directly targeting TRAF6. MiR-132 and miR-26a down-regulate the transcriptional coactivator p300 (a molecule involved in IFN-γ signaling), miR-Let-7f targets A20, a feedback inhibitor of the NF-κB pathway. MiR-99b inhibit the activation of NF-κB, miR-196b-5p activate STAT3 signaling pathway via targeting negative regulators SOCS3. Direct stimulatory modification; Direct inhibitory modification.

Possible Homo sapiens genes, matched automatically to the figure's text: MIR1178, BAG2, MYD88, TRAF6, SOCS3, STAT3
